Sppl2b (MGI:MGI:1920468)
GO-CAM causal activity model. Organism: Mus musculus.

Other statements:
- Sppl2b (located in plasma membrane) [sequence orthology: GO_REF:0000008]